One subsystem of Published model iAN840m, a genome-scale metabolic model of an organism that the file does not name: 13 reactions and 15 genes.
The model file names no subsystems; reactions are grouped by the subsystem or pathway that their identifiers have in BiGG, VMH, KEGG or MetaCyc, so a group may be only a fragment of its pathway.

1. dihydroxy acid dehydratase (2,3 dihydroxy 3 methylbutanoate), EC 4.2.1.9
   R 2 3 Dihydroxy 3 methylbutanoate => 3 Methyl 2 oxobutanoate + H2O_H2O  (cytosol)
   Genes: ilvD

2. 2 isopropylmalate synthase, EC 2.3.3.13
   3 Methyl 2 oxobutanoate + Acetyl CoA + H2O_H2O => 3 Carboxy 3 hydroxy 4 methylpentanoate + CoA + H_H  (cytosol)
   Genes: leuA

3. 2 isopropylmalate hydratase, EC 4.2.1.33
   2 Isopropylmaleate + H2O_H2O <=> 3 Carboxy 3 hydroxy 4 methylpentanoate  (cytosol)
   Genes: leuC and leuD

4. 2 aceto 2 hydroxybutanoate synthase, EC 2.2.1.6
   2 Oxobutanoate + H_H + Pyruvate_C3H3O3 => S 2 Aceto 2 hydroxybutanoate + CO2_CO2  (cytosol)
   Genes: (aceE and ilvB2 and ilvH) or (aceE and ilvB2 and ilvM) or (aceE and ilvB2 and ilvN) or (aceE and ilvG and ilvH) or (aceE and ilvG and ilvM) or (aceE and ilvG and ilvN) or (aceE and ilvI and ilvH) or (aceE and ilvI and ilvM) or (aceE and ilvI and ilvN)

5. acetolactate_synthase, EC 2.2.1.6
   H_H + 2 Pyruvate_C3H3O3 => S 2 Acetolactate + CO2_CO2  (cytosol)
   Genes: (aceE and ilvB2 and ilvH) or (aceE and ilvB2 and ilvM) or (aceE and ilvB2 and ilvN) or (aceE and ilvG and ilvH) or (aceE and ilvG and ilvM) or (aceE and ilvG and ilvN) or (aceE and ilvI and ilvH) or (aceE and ilvI and ilvM) or (aceE and ilvI and ilvN)

6. 2 Oxo 4 methyl 3 carboxypentanoate decarboxylation, EC 1.1.1.85
   3 Carboxy 4 methyl 2 oxopentanoate + H_H => 4 Methyl 2 oxopentanoate + CO2_CO2  (cytosol)
   Genes: leuB2

7. leucine transaminase (irreversible), EC 2.6.1.42, 2.6.1.6, 2.6.1.67
   4 Methyl 2 oxopentanoate + L Glutamate => 2 Oxoglutarate + L Leucine  (cytosol)
   Genes: ilvE

8. isoleucine_transaminase, EC 2.6.1.42
   2 Oxoglutarate + L Isoleucine <=> S 3 Methyl 2 oxopentanoate + L Glutamate  (cytosol)
   Genes: ilvE

9. valine_transaminase, EC 2.6.1.42, 2.6.1.6
   2 Oxoglutarate + L Valine <=> 3 Methyl 2 oxobutanoate + L Glutamate  (cytosol)
   Genes: ilvE

10. 3 isopropylmalate dehydratase, EC 4.2.1.33
   3 Carboxy 2 hydroxy 4 methylpentanoate <=> 2 Isopropylmaleate + H2O_H2O  (cytosol)
   Genes: leuC and leuD

11. Dihydroxy acid dehydratase (2,3 dihydroxy 3 methylpentanoate), EC 4.2.1.9
   R 2 3 Dihydroxy 3 methylpentanoate => S 3 Methyl 2 oxopentanoate + H2O_H2O  (cytosol)
   Genes: ilvD

12. 3 isopropylmalate dehydrogenase, EC 1.1.1.85
   3 Carboxy 2 hydroxy 4 methylpentanoate + NAD+ => 3 Carboxy 4 methyl 2 oxopentanoate + H_H + Nicotinamide adenine dinucleotide reduced  (cytosol)
   Genes: leuB2

13. L threonine deaminase, EC 4.3.1.19
   L Threonine => 2 Oxobutanoate + Ammonium_H4N  (cytosol)
   Genes: ilvA or tdcB

Genes: aceE, ilvB2, ilvH, ilvM, ilvN, ilvG, ilvI, ilvD, ilvE, leuB2, leuC, leuD, leuA, ilvA, tdcB

Subsystem: Valine, leucine, and isoleucine metabolism